Curated chemical-gene interactions, Comparative Toxicogenomics Database
Organism: Mus musculus

Interactions in context:
- the compound inhibits the reaction [Carbon Tetrachloride results in increased activity of CASP3 protein] (PMID 18291569)
- the compound inhibits the reaction [Carbon Tetrachloride results in increased activity of CASP8 protein] (PMID 18291569)
- the compound inhibits the reaction [CYP2E1 protein results in increased hydroxylation of aniline] (PMID 18291569)
- the compound inhibits the reaction [Carbon Tetrachloride results in increased expression of FAS protein] (PMID 18291569)
- the compound inhibits the reaction [Carbon Tetrachloride results in increased expression of FASL protein] (PMID 18291569)

Compound: Changkil (MeSH C440574)
